# transmembrane protein 106B
KEGG ortholog K25048
Symbol: TMEM106B

[Diseases]
* Hypomyelinating leukodystrophy (H00679)

[Functional classification]
* KEGG Orthology (KO) > Brite Hierarchies > Protein families: genetic information processing > Membrane trafficking
* Membrane trafficking > Endosome - Lysosome transport > Others > Others

[Genes in model organisms]
* Homo sapiens (human): TMEM106B
* Mus musculus (house mouse): Tmem106b
* Rattus norvegicus (rat): Tmem106b
* Danio rerio (zebrafish): tmem106ba, tmem106bb

[Cross-references]
* TC: 9.B.23.1

[References]
* Lang CM et al. Membrane orientation and subcellular localization of transmembrane protein 106B (TMEM106B), a major risk factor for frontotemporal lobar degeneration. J Biol Chem 287:19355-65 (2012) PMID:22511793
